# FOXE1 (forkhead box E1)

Organism: Homo sapiens
Source: CollecTRI2
Regulator class: DNA-binding transcription factor
Content: signed links from curated resources and from text mining of abstracts (ExTRI2); counts in brackets are statements of an increase or a decrease

Activated targets (26):
- NR4A2 (nuclear receptor subfamily 4 group A member 2): ExTRI2; PMID 23675434
- TG (thyroglobulin): ExTRI2, NTNU Curated (3 up, 2 down); PMID 11580993, 23675434, 7818505, 7989366, 1732732, 32941925, 8602863, 24219130
- TSHR (thyroid stimulating hormone receptor): ExTRI2, GEREDB; PMID 10401666, 9653173, 32941925
- DUSP5 (dual specificity phosphatase 5): ExTRI2; PMID 23675434
- ETV5 (ETS variant transcription factor 5): ExTRI2; PMID 23675434
- CRELD2 (CRELD disulfide isomerase 2): ExTRI2; PMID 23675434
- WNT5A (Wnt family member 5A): ExTRI2; PMID 37394057, 19424602
- SNAI1 (snail family transcriptional repressor 1): ExTRI2; PMID 26013125
- ZEB1 (zinc finger E-box binding homeobox 1): ExTRI2; PMID 31846430
- CDH1 (cadherin 1): ExTRI2; PMID 23675434
- DIO2 (iodothyronine deiodinase 2): ExTRI2; PMID 32941925
- TNF (tumor necrosis factor): ExTRI2; PMID 37394057
- MSX1 (msh homeobox 1): ExTRI2, TRRUST, SIGNOR (6 up, 1 down); PMID 21177256, 21777520
- NKX2-1 (NK2 homeobox 1): ExTRI2; PMID 32941925
- IL6 (interleukin 6): ExTRI2; PMID 37394057
- SLC5A5 (solute carrier family 5 member 5): ExTRI2, GEREDB (2 up, 0 down); PMID 10401666, 9653173, 23675434, 32941925
- CASP4 (caspase 4): ExTRI2; PMID 23675434
- DUOX2 (dual oxidase 2): ExTRI2; PMID 23675434
- ADAMTS9 (ADAM metallopeptidase with thrombospondin type 1 motif 9): ExTRI2; PMID 23675434
- TERT (telomerase reverse transcriptase): ExTRI2 (2 up, 0 down); PMID 27852061, 31452441
- IL1B (interleukin 1 beta): ExTRI2; PMID 37394057
- TM4SF1 (transmembrane 4 L six family member 1): ExTRI2; PMID 23675434
- PAX8 (paired box 8): ExTRI2; PMID 32941925
- TGFB3 (transforming growth factor beta 3): ExTRI2, SIGNOR (4 up, 0 down); PMID 21177256
- TPO (thyroid peroxidase): ExTRI2, TRRUST, SIGNOR, NTNU Curated (7 up, 3 down); PMID 10329730, 20094846, 27347897, 8602863, 17709379, 7818505, 8264661, 9287345 and 5 more
- S100A4 (S100 calcium binding protein A4): ExTRI2; PMID 23675434

Repressed targets (5):
- CCND1 (cyclin D1): ExTRI2, NTNU Curated (0 up, 2 down); PMID 22521644
- TFF1 (trefoil factor 1): ExTRI2; PMID 22521644
- HK2 (hexokinase 2): ExTRI2 (0 up, 3 down); PMID 31918722
- PDGFA (platelet derived growth factor subunit A): ExTRI2 (0 up, 2 down); PMID 31129275, 35413586
- ESR1 (estrogen receptor 1): ExTRI2, NTNU Curated (0 up, 3 down); PMID 22521644

Targets with no sign in the literature, given a positive sign by the database's default rules (1):
- TSG101 (tumor susceptibility 101): ExTRI2; PMID 21556761
